LINC01880 (Homo sapiens): relations recorded in Comparative Toxicogenomics Database

LINC01880 is affected by Aflatoxin B2 alpha [PMID 30157460].